Text mining of the figure suggests these Homo sapiens genes: AK2, SOCS1, BAX

Caption: Activation of the interferon-ɣ/STAT1 pathway. (A) Functional network analysis by IPA using RNAseq data at 3 hour in the activated state. The genes involved in the top scoring pathway (ie, INFɣ signalling) and their interaction with the STAT1 pathway are represented. (B) Canonical INFɣ signalling pathway. The genes upregulated in the dataset are represented in red. IFN-γ, interferon-γ; IPA, ingenuity pathway analysis.
Paper: Multi-OMICS analyses unveil STAT1 as a potential modifier gene in mevalonate kinase deficiency. Raphael Carapito, et al. Ann Rheum Dis. 2018 Nov;77(11):1675-1687. PMC6225799, F6
Pathway figure: Activation of the interferon-ɣ/STAT1 pathway
